Relations of Homo sapiens CNOT6L in Comparative Toxicogenomics Database, through Pathway Commons
Gene-to-gene relations here were derived automatically, often by joining two papers through a shared chemical. They need not mean that one gene acts on the other.

CNOT6L has its expression controlled by NOG [PMID 27188386].
CNOT6L is affected by (-)-demecolcine [PMID 23649840]; (-)-epigallocatechin 3-gallate [PMID 22079256]; 2,4-dibromophenyl 2,4,6-tribromophenyl ether [PMID 31675489]; Arsenic Trioxide [PMID 20458559]; Delta(9)-tetrahydrocannabinol [PMID 32103029]; Manganese [PMID 17175027]; Vincristine [PMID 23649840]; acrylamide [PMID 32763439]; aristolochic acid A [PMID 33212167]; benzo[a]pyrene diol epoxide I [PMID 19150397]; bisphenol A [PMID 31601247, 31675489]; butanal [PMID 26079696]; cadmium atom [PMID 35301059]; cyclosporin A [PMID 25562108]; decabromodiphenyl ether [PMID 31675489]; dorsomorphin [PMID 27188386]; formaldehyde [PMID 23649840]; fulvestrant [PMID 31601247]; gallic acid [PMID 34408198]; manganese(II) chloride [PMID 17175027]; methyl methanesulfonate [PMID 23649840]; methylmercury chloride [PMID 28001369]; paracetamol [PMID 26690555, 33387578]; potassium chromate [PMID 22079256]; torcetrapib [PMID 23228038].
CNOT6L is affected by trichostatin A [PMID 24935251, 26272509, 27188386]; valproic acid [PMID 23179753, 25979313, 26272509, 27188386, 28001369].